Organism: Roseiflexus sp. (strain RS-1)

Member: Glutamyl-tRNA reductase, gene hemA (RoseRS_1746), UniProt A5UU33, EC 1.2.1.70
  (S)-4-amino-5-oxopentanoate + tRNA(Glu) + NADP(+) = L-glutamyl-tRNA(Glu) + NADPH + H(+) [RHEA:12344]
  Evidence for the pathway: by sequence model
Member: Porphobilinogen deaminase, gene hemC (RoseRS_1750), UniProt A5UU37, EC 2.5.1.61
  4 porphobilinogen + H2O = hydroxymethylbilane + 4 NH4(+) [RHEA:13185]
  Cofactors: dipyrromethane
  Evidence for the pathway: by sequence model
Member: Glutamate-1-semialdehyde 2,1-aminomutase, gene hemL (RoseRS_1753), UniProt A5UU40, EC 5.4.3.8
  (S)-4-amino-5-oxopentanoate = 5-aminolevulinate [RHEA:14265]
  Cofactors: pyridoxal 5'-phosphate
  Location: Cytoplasm
  Evidence for the pathway: by sequence model

Pathway: chlorophyll biosynthesis (porphyrin-containing compound metabolism) in Roseiflexus sp. (strain RS-1).
